KLHL5: pathway-derived functional interactions
Reactome functional interaction network. Organism: Homo sapiens.

KLHL5 is acted on by [catalysis] COPS2, COPS3, COPS4, COPS5, COPS6, COPS7A, COPS7B, COPS8, GPS1.
KLHL5 is functionally linked, without direction, to [same complex, shared input] CAND1, CCDC22, COMMD1, NEDD8, UBE2M.
KLHL5 is functionally linked, without direction, to [same complex] CUL3, RBX1.